Dinitrochlorobenzene
Homo sapiens, Comparative Toxicogenomics Database, MeSH D004137

Dinitrochlorobenzene binds to protein:
- AARS1, ABHD11, ACAT2, ACLY, ACP1, ACSL1, ACSL4, ACTB, ADNP2, ADSL, AFG2B, AIFM1, CRYBG1, AKAP13, AKT2, ANKRD12, ANKRD35, ANXA3, AP1B1, AP2A1, AP2B1, AP3D1, AQR, ARF5, ARPC2, ARPC3, ASS1, ATAD3B, ATIC, ATP5F1A, CANX, CAPZA2, CASP8AP2, DRC7, CCT3, CCT4, CCT5, CD109, CDC5L, CEBPZ, CELF1, CHD3, CHD4, CHD5, CHID1, CLASP1, CLIC1, CLN8, CNN3, CNOT1, CNOT9, COG4, COPE, COX4I1, CRKL, CROCC, CTNNA1, CTNNA2, CTNNBL1, CTPS2, CTSB, CUL1, CUL4A, DAP3, DCPS, DDX1, DDX18, DDX52, DDX56, DHPS, DHX36, DHX9, DIAPH1, UTP25, DLD, DNMT1, DOCK5, DPYSL2, DUSP3, ECD, ECPAS, EEF1A2, EGFR, EIF3G, EIF4B, EIF4G3, ELAC2, ELMOD2, EPRS1, ERCC6, ESD, ESYT2, EVPL, EXOC1, EXOC6B, EZR, FAM3C, FAM76B, FARSA, FASN, FGFR3, FKBP8, FLNA, FLNB, FRMD7, FSCN1, GARS1, GART, GDI2, GLYR1, GMPS, GOLGA2, GOLGB1, GON4L, GPD2, GPI, GRSF1, GTF2I, GYG1, H3-5, HADHA, HDLBP, HEATR1, HEBP2, HECTD4, HEXA, HLA-C, HNRNPC, HSD17B4, HSP90AB3P, HSPA2, HSPA8, HSPB1, HSPD1, HSPH1, IARS1, IDE, IGBP1, ILF3, IPO7, IPO8, IPO9, IQGAP1, IQGAP2, IVL, KIFC1, KPNA2, KRR1, KRT14, KRT16 (PMID 32991956)
- KRT17, KRT2, KRT4, KRT5, KRT6A, KRT6B, KRT6C, KRT73, KRT74, KRT75, KRT76, KRT78, LAMP2, LMNA, LMNB2, CFAP91, MAIP1, MAP2K2, MAP3K1, MAPK14, MCCC2, MCF2, MCF2L, MCM2, MCM3, MCM5, MDH2, ME1, MINK1, MKI67, MOB1A, MOB1B, MRPL28, MRPS5, MSH2, MSH6, MSN, MTAP, MTBP, MTHFD1, MYH11, MYH9, MYL6B, MYO1B, MYO1D, MYO1E, NAE1, NAGK, NAMPT, NAPRT, NDRG3, NDUFA2, NEFH, NOLC1, NOP2, NRDC, NSDHL, NT5DC1, NUMA1, NUP155, NUP205, OLA1, ORC5, OXSR1, P4HB, PADI4, PAPSS1, PARP1, PCSK9, PDHB, PDIA4, PDS5B, PFKL, PGD, POLR2A, PPL, PPP1CA, PPP2R1B, PPP2R5C, PPP3CA, PPT1, PPWD1, PRDX1, PRKAR1A, PRKDC, PRPF6, PSAP, PSMA5, PSMC5, PSMD11, PSMD5, PSMD6, PTPN1, PYGL, PYHIN1, RAB30, RAD50, RARS1, RASGRP1, RASL10A, RBM25, RBM26, RDX, RGS21, RPL13AP3, RPL36, RPL9, RPS6KA1, RPS6KA3, RPS6KA5, RTN4IP1, SAFB, SCYL1, SDHA, SERBP1, SERPINB13, SF3B1, SF3B3, SKIL, SLC25A5, SLFN12L, SNU13, SNX2, SRP72, SRRM1, SRSF9, STAT1, STAU1, SUPT16H, TARS1, TBC1D4, TEX15, TIMM10B, TMPO, TOMM40, TOP2B, TPP2, TPR, TRIM28, TRMT6, TRPM4, TTC1, UBAC2, UBE2I, UBQLN1, UCHL5, UMPS, URB1, UTP20, VCL (PMID 32991956)
- VCP, VPS29, VSNL1, WDR36, ZNF326, ZNF469 (PMID 32991956)
- GSTM1 (PMID 22085405)
- MGMT (PMID 12974631)

Dinitrochlorobenzene results in increased expression of mRNA:
- ARL4C, BMP6, BTG1, CALCRL, CD86, CIDEC, CREM, CTSL, CXCR4, CYTIP, DNAJB6, EHHADH, FOSL2, GSK3B, GTF2B, IER3, IFRD1, IGFBP6, MAFK, MS4A7, NAMPT, NR3C1, NUP88, OTUD1, PDE4B, PDE4D, PHLDA1, PICALM, PLAT, RGS1, RPL27A, SAT1, SDC2, SLC16A10, SLC2A3, SLC7A5, SNX9, STAT4, STAT5B, STX11, TGIF1, TNFAIP6, TXNRD1, VDR (PMID 17374397)
- ACOX2, ADORA2B, ANXA1, ANXA2, ARG2, CDKN1A, CLIC4, CTSB, DUSP1, FTH1, GPNMB, HIPK2, HMOX1, HSPA6, IL1B, JUN, KLF6, MARCKS, NINJ1, NQO1, PIR, PLIN2, RHOC, S100A10, SEMA4C, SI, SOD2, SPTA1, TIMP3 (PMID 16314067)
- AKR1B1, AKR1B10, AKR1C1, AKR1C3, CAT, FECH, FTL, G6PD, GPX3, GSR, MAFG, ME1, MGST1, MT1X, PGD, PTGR1, SOD1, SOD3, SRXN1, TXN2, TXNRD2, UGT1A6 (PMID 20566472)
- BAMBI, CALCA, CDKN1C, CXCL1, CXCL10, CXCL2, FGF9, FOS, GCLC, GCLM, GREM1, ID2, IL33R, IRF1, MMP1, MMP3, NR0B1, RGS2, SNAI1, TNFAIP3, VEGFD (PMID 20146380)
- HAS1, HAS2, HAS3, HYAL1, TLR4 (PMID 31226360)
- AKR1C2, CYP1A1, MAFF, MT2A (PMID 20491607)
- CCR2, CCR5, IL7R, PMAIP1 (PMID 20713136)
- ADM, ANKRD37, FOSL1 (PMID 25236440)
- CCL2, CCL3, CCL4 (PMID 15585374)
- ATF3, DNAJB4 (PMID 23999411)
- CD274, CD83 (PMID 28941582)
- CXCL8, IL1A (PMID 12781210)
- CCR7 (PMID 15304089)
- CES1 (PMID 19524605)
- DDIT3 (PMID 17171638)
- ICAM1 (PMID 33774146)
- IL6 (PMID 11378323)
- PRDM1 (PMID 31276767)
- PTGS2 (PMID 19371601)
- VEGFC (PMID 25617811)

Dinitrochlorobenzene results in decreased expression of mRNA:
- ABCA6, ABHD10, AZIN1, BCLAF1, BUB1, CA2, CCL2, CCR2, CD36, CDH8, CERKL, CISD1, CMPK2, CPNE3, CTSC, DCTPP1, DKC1, DLGAP5, DPYD, DSE, EGR2, EMB, F13A1, FBXO9, FERRY3, FGL2, GYPB, HEATR5B, HNRNPA3, IDI1, IFIT2, IPCEF1, KCNJ2, KIF23, MAGEF1, MCTS1, MPO, MRPL35, MRPS6, MYB, MYC, NREP, PAICS, PRDX3, PSMA5, PTGER3, PYHIN1, RAB32, RBM17, RBPJ, S100B, SERBP1, SLAMF8, SMC1A, SRP72, STAT1, ZBTB17, ZFP36L1, ZFYVE26, ZMYM3 (PMID 17374397)
- CCR7, SLAMF1 (PMID 20713136)
- CDK12, DNMT3B (PMID 25236440)
- CXCR4, SLC2A3 (PMID 19371601)
- EGF (PMID 20146380)
- NFE2L2 (PMID 31967339)
- NFKB1 (PMID 20385217)

Dinitrochlorobenzene results in increased expression of protein:
- CD109, CLEC5A, CXCR1, CXCR3, TREM1 (PMID 33774146)
- HAS1, HAS2, HAS3, TLR4 (PMID 31226360)
- CCR7, ICAM1 (PMID 15737199)
- CD40, CD83 (PMID 17636246)
- KEAP1, NFE2L2 (PMID 19033392)
- CCL4 (PMID 16314067)
- CD274 (PMID 20488241)
- CD86 (PMID 12423654)
- CXCL8 (PMID 24136171)
- ELAVL1 (PMID 21969073)
- IL18 (PMID 23063874)
- IL1B (PMID 30842373)
- NLRP3 (PMID 31276767)
- PRDM1 (PMID 27585668)
- VEGFA (PMID 25617811)

Dinitrochlorobenzene results in increased metabolism of protein:
- ACTB, ALB, C3, DHX9, EIF3A, H4C1, HBB, HSPA1A, HSPA8, LMNA, MYH9, PKM, STIP1, TKT (PMID 29267982)

Dinitrochlorobenzene affects the expression of mRNA:
- CLEC5A, GPAT3, SERPINE1, TREM1 (PMID 33774146)
- EMD, ESR1, GAL3ST1, NPR3 (PMID 19527780)
- CREB1, TNF (PMID 20385217)
- IL1B (PMID 20146380)

Dinitrochlorobenzene results in increased secretion of protein:
- CCL2, CCL5 (PMID 20488241)
- CCL4 (PMID 16314067)
- CXCL8 (PMID 12781210)
- IL1B (PMID 11033066)
- IL6 (PMID 28941582)
- TNF (PMID 17118622)

Dinitrochlorobenzene results in increased oxidation of protein:
- PPIF, TXN, TXN2 (PMID 26975474)
- PRDX2, PRDX3 (PMID 18789312)

Dinitrochlorobenzene results in increased phosphorylation of protein:
- CASP1 (PMID 30842373)
- MAPK14 (PMID 15737199)
- MAPK8 (PMID 18495191)
- RELA (PMID 31226360)

Dinitrochlorobenzene affects the expression of protein:
- CD86, ICAM1 (PMID 30842373)

Dinitrochlorobenzene results in decreased expression of protein:
- CXCL14 (PMID 31734321)
- NLRP12 (PMID 27585668)

Dinitrochlorobenzene results in decreased phosphorylation of protein:
- MAPK1, MAPK3 (PMID 18495191)

Dinitrochlorobenzene results in increased activity of promoter:
- AKR1C2 (PMID 21195160)

Dinitrochlorobenzene results in increased activity of protein:
- CASP1 (PMID 31276767)

Dinitrochlorobenzene results in decreased secretion of protein:
- CCL2 (PMID 20488241)

Dinitrochlorobenzene results in increased stability of mRNA:
- CXCL8 (PMID 21969073)

Dinitrochlorobenzene results in increased activity of protein mutant form:
- GSTP1 (PMID 37031912)

Dinitrochlorobenzene affects the secretion of protein:
- IL1A (PMID 12781210)

Dinitrochlorobenzene affects the oxidation of protein:
- PRDX1 (PMID 18789312)

Dinitrochlorobenzene affects the localization of protein:
- PRKCB (PMID 24136171)

Interactions in context:
- ABCC2 protein results in decreased susceptibility to Dinitrochlorobenzene (PMID 26049102)
- KN 62 inhibits the reaction [Dinitrochlorobenzene results in increased expression of ATF3 mRNA] (PMID 27965148)
- BACH1 mRNA promotes the reaction [Dinitrochlorobenzene results in increased expression of HMOX1 mRNA] (PMID 26244607)
- Dinitrochlorobenzene promotes the reaction [[NLRP12 protein binds to NLRP3 protein binds to CASP1 protein] which binds to PYCARD protein] (PMID 31276767)
- TNF protein affects the reaction [Dinitrochlorobenzene results in increased expression of CCR7 mRNA] (PMID 15304089)
- Acetylcysteine affects the reaction [Dinitrochlorobenzene affects the expression of CD86 protein] (PMID 30842373)
- Acetylcysteine inhibits the reaction [Dinitrochlorobenzene results in increased expression of CD86 protein] (PMID 19033392, 20417223, 20457211)
- bisindolylmaleimide I inhibits the reaction [Dinitrochlorobenzene results in increased expression of CD86 protein] (PMID 24136171)
- cariporide inhibits the reaction [Dinitrochlorobenzene results in increased expression of CD86 protein] (PMID 29743441)
- Citric Acid inhibits the reaction [Dinitrochlorobenzene results in increased expression of CD86 protein] (PMID 29743441)
- Cysteine inhibits the reaction [Dinitrochlorobenzene results in increased expression of CD86 protein] (PMID 20457211)
- Glutathione inhibits the reaction [Dinitrochlorobenzene results in increased expression of CD86 protein] (PMID 20457211)
- Hydrochloric Acid inhibits the reaction [Dinitrochlorobenzene results in increased expression of CD86 protein] (PMID 29743441)
- Lactic Acid inhibits the reaction [Dinitrochlorobenzene results in increased expression of CD86 protein] (PMID 29743441)
- Vitamin E inhibits the reaction [Dinitrochlorobenzene results in increased expression of CD86 protein] (PMID 20457211)
- Acetylcysteine inhibits the reaction [Dinitrochlorobenzene results in increased secretion of CXCL8 protein] (PMID 20457211)
- bisindolylmaleimide I affects the reaction [Dinitrochlorobenzene results in increased expression of CXCL8 protein] (PMID 24136171)
- Glutathione inhibits the reaction [Dinitrochlorobenzene results in increased secretion of CXCL8 protein] (PMID 20457211)
- KN 62 inhibits the reaction [Dinitrochlorobenzene results in increased expression of CXCL8 mRNA] (PMID 27965148)
- SB 203580 affects the reaction [Dinitrochlorobenzene results in increased secretion of CXCL8 protein] (PMID 18494145)
- SB 203580 inhibits the reaction [Dinitrochlorobenzene results in increased expression of CXCL8 mRNA] (PMID 21969073)
- [Tetradecanoylphorbol Acetate co-treated with Dinitrochlorobenzene] results in increased expression of and results in increased secretion of CXCL8 protein (PMID 24964617)
- Glutathione inhibits the reaction [Dinitrochlorobenzene results in increased expression of DDIT3 mRNA] (PMID 17171638)
- NFE2L2 protein affects the reaction [Dinitrochlorobenzene results in increased expression of DNAJB4 mRNA] (PMID 27965148)
- NFE2L2 protein affects the reaction [Dinitrochlorobenzene results in increased expression of GCLM mRNA] (PMID 27965148)
- GSTA1 protein affects the metabolism of [Dinitrochlorobenzene co-treated with Glutathione] (PMID 14690442)
- GSTA1 protein binds to and affects the metabolism of [Dinitrochlorobenzene co-treated with Glutathione] (PMID 12147362)
- [GSTA1 protein binds to GSTA1 protein] which affects the metabolism of Dinitrochlorobenzene (PMID 11851347)
- [GSTA1 protein binds to GSTA4 protein] which affects the metabolism of Dinitrochlorobenzene (PMID 11851347)
- GSTA1 protein results in increased metabolism of Dinitrochlorobenzene (PMID 3138230)
- GSTA2 protein polymorphism results in decreased metabolism of Dinitrochlorobenzene (PMID 15077012, 15128049)
- GSTA2 protein results in increased metabolism of Dinitrochlorobenzene (PMID 3138230)
- [GSTA4 protein binds to GSTA4 protein] which affects the metabolism of Dinitrochlorobenzene (PMID 11851347)
- GSTM1 protein affects the metabolism of Dinitrochlorobenzene (PMID 3570286, 9545290)
- GSTM1 protein results in increased glutathionylation of Dinitrochlorobenzene (PMID 28762043)
- GSTM2 protein affects the metabolism of Dinitrochlorobenzene (PMID 3570286)
- GSTM3 protein affects the metabolism of Dinitrochlorobenzene (PMID 9545290)
- GSTM3 protein polymorphism results in decreased metabolism of Dinitrochlorobenzene (PMID 15247628)
- GSTM3 protein polymorphism results in increased metabolism of Dinitrochlorobenzene (PMID 15247628)
- GSTM4 protein affects the metabolism of Dinitrochlorobenzene (PMID 8349586)
- GSTM4 protein affects the metabolism of [Dinitrochlorobenzene co-treated with Glutathione] (PMID 8203914)
- GSTP1 protein affects the metabolism of Dinitrochlorobenzene (PMID 10870112, 15355982)
- GSTP1 protein mutant form results in decreased susceptibility to Dinitrochlorobenzene (PMID 37031912)
- GSTP1 protein SNP binds to and results in increased glutathionylation of Dinitrochlorobenzene (PMID 22401947)
- Mercuric Chloride inhibits the reaction [GSTP1 protein SNP binds to and results in increased glutathionylation of Dinitrochlorobenzene] (PMID 22401947)
- methylmercuric chloride inhibits the reaction [GSTP1 protein SNP binds to and results in increased glutathionylation of Dinitrochlorobenzene] (PMID 22401947)
- Sodium Selenite inhibits the reaction [GSTP1 protein SNP binds to and results in increased glutathionylation of Dinitrochlorobenzene] (PMID 22401947)
- GSTP2 protein affects the metabolism of Dinitrochlorobenzene (PMID 3570286)
- GSTZ1 protein affects the metabolism of Dinitrochlorobenzene (PMID 1846734)
- Acetylcysteine inhibits the reaction [Dinitrochlorobenzene results in increased expression of HMOX1 mRNA] (PMID 19033392)
- NFE2L2 mRNA promotes the reaction [Dinitrochlorobenzene results in increased expression of HMOX1 mRNA] (PMID 26244607)
- Acetylcysteine affects the reaction [Dinitrochlorobenzene affects the expression of ICAM1 protein] (PMID 30842373)
- cariporide inhibits the reaction [Dinitrochlorobenzene results in increased expression of ICAM1 protein] (PMID 29743441)
- Citric Acid inhibits the reaction [Dinitrochlorobenzene results in increased expression of ICAM1 protein] (PMID 29743441)
- Hydrochloric Acid inhibits the reaction [Dinitrochlorobenzene results in increased expression of ICAM1 protein] (PMID 29743441)
- Lactic Acid inhibits the reaction [Dinitrochlorobenzene results in increased expression of ICAM1 protein] (PMID 29743441)
- Potassium Chloride affects the reaction [Dinitrochlorobenzene affects the expression of ICAM1 protein] (PMID 30842373)
- PRDM1 protein promotes the reaction [Dinitrochlorobenzene results in increased expression of IL18 protein] (PMID 27585668)
- Dinitrochlorobenzene inhibits the reaction [IL1A protein results in increased expression of SOD2 mRNA] (PMID 7476933)
- Dinitrochlorobenzene inhibits the reaction [IL1A protein results in increased expression of SOD2 protein] (PMID 7476933)
- [Tetradecanoylphorbol Acetate co-treated with Dinitrochlorobenzene] results in increased expression of and results in increased secretion of IL1B protein (PMID 24964617)
- [Tetradecanoylphorbol Acetate co-treated with Dinitrochlorobenzene] results in increased expression of and results in increased secretion of IL6 protein (PMID 24964617)
- Acetylcysteine inhibits the reaction [Dinitrochlorobenzene results in increased expression of KEAP1 protein] (PMID 19033392)
- Dinitrochlorobenzene promotes the reaction [KEAP1 protein binds to KEAP1 protein] (PMID 25742418)
- tetrachlorobenzoquinone promotes the reaction [Dinitrochlorobenzene promotes the reaction [KEAP1 protein binds to KEAP1 protein]] (PMID 25742418)
- Acetylcysteine inhibits the reaction [Dinitrochlorobenzene results in decreased phosphorylation of MAPK1 protein] (PMID 18495191)
- SB 203580 inhibits the reaction [Dinitrochlorobenzene results in decreased phosphorylation of MAPK1 protein] (PMID 18495191)
- Acetylcysteine inhibits the reaction [Dinitrochlorobenzene results in decreased phosphorylation of MAPK3 protein] (PMID 18495191)
- SB 203580 inhibits the reaction [Dinitrochlorobenzene results in decreased phosphorylation of MAPK3 protein] (PMID 18495191)
- Acetylcysteine inhibits the reaction [Dinitrochlorobenzene results in increased expression of NFE2L2 protein] (PMID 19033392)
- Dinitrochlorobenzene affects the localization of and results in increased activity of NFE2L2 protein (PMID 27492222)
- Dinitrochlorobenzene results in decreased expression of and affects the localization of NLRP12 protein (PMID 31276767)
- Acetylcysteine inhibits the reaction [Dinitrochlorobenzene results in increased expression of NQO1 mRNA] (PMID 19033392)
- BAY 11-7085 inhibits the reaction [Dinitrochlorobenzene results in increased expression of PRDM1 mRNA] (PMID 31276767)
- BAY 11-7085 inhibits the reaction [Dinitrochlorobenzene results in increased expression of PRDM1 protein] (PMID 31276767)
- aristolochic acid I inhibits the reaction [Dinitrochlorobenzene results in increased phosphorylation of RELA protein] (PMID 31226360)
- TLR4 protein promotes the reaction [Dinitrochlorobenzene results in increased phosphorylation of RELA protein] (PMID 31226360)
- Dinitrochlorobenzene inhibits the reaction [TNF protein results in increased expression of SOD2 mRNA] (PMID 7476933)
- Dinitrochlorobenzene inhibits the reaction [TNF protein results in increased expression of SOD2 protein] (PMID 7476933)
- [Tetradecanoylphorbol Acetate co-treated with Dinitrochlorobenzene] results in increased expression of and results in increased secretion of TNF protein (PMID 24964617)
- Dinitrochlorobenzene inhibits the reaction [Selegiline results in increased expression of TXN] (PMID 16099847)
- Dinitrochlorobenzene inhibits the reaction [TXN protein affects the susceptibility to Selegiline] (PMID 16099847)

Effects on cell and tissue processes:
- Dinitrochlorobenzene results in increased cell death, in Jurkat Cells (PMID 18789312)
- Dinitrochlorobenzene results in increased cell death, in Caco-2 Cells (PMID 24685904)
- Ethinyl Estradiol affects the reaction [Dinitrochlorobenzene results in increased cell death], in Caco-2 Cells (PMID 24685904)
- Genistein affects the reaction [Dinitrochlorobenzene results in increased cell death], in Caco-2 Cells (PMID 24685904)
- Probenecid affects the reaction [Ethinyl Estradiol affects the reaction [Dinitrochlorobenzene results in increased cell death]], in Caco-2 Cells (PMID 24685904)
- Probenecid affects the reaction [Genistein affects the reaction [Dinitrochlorobenzene results in increased cell death]], in Caco-2 Cells (PMID 24685904)
- Dinitrochlorobenzene results in decreased cell growth, in Skin, Cell Line, Tumor (PMID 24439385)
- Dinitrochlorobenzene affects cell migration, in Langerhans Cells, Cell Line (PMID 22683935)
- Dinitrochlorobenzene results in increased cell motility, in Blood, Cell Line, Tumor (PMID 28941582)
- Dinitrochlorobenzene promotes the reaction [Cisplatin results in decreased cell population proliferation], in Lung, Cell Line, Tumor (PMID 22085405)
- Dinitrochlorobenzene results in decreased cell population proliferation, in Epidermis (PMID 12781210)
- Dinitrochlorobenzene results in decreased cell population proliferation, in Keratinocytes, Cell Line, Transformed (PMID 26022718)
- Dinitrochlorobenzene results in decreased cell population proliferation, in Keratinocytes, Cell Line (PMID 25290854)
- Acetylcysteine inhibits the reaction [Dinitrochlorobenzene results in decreased cellular metabolic process], in A549 Cells (PMID 37031912)
- Acetylcysteine inhibits the reaction [Dinitrochlorobenzene results in decreased cellular metabolic process], in Hepatocytes, Cell Line, Tumor (PMID 37031912)
- Acetylcysteine inhibits the reaction [Dinitrochlorobenzene results in decreased cellular metabolic process], in Kidney Tubules, Proximal, Cell Line, Transformed (PMID 37031912)
- Dinitrochlorobenzene results in decreased cellular metabolic process, in THP-1 Cells (PMID 33774146)
- Dinitrochlorobenzene results in decreased cellular metabolic process, in Blood, Leukocytes, Mononuclear (PMID 33774146)
- Dinitrochlorobenzene results in decreased cellular metabolic process, in HL-60 Cells (PMID 16821795)
- Dinitrochlorobenzene results in decreased cellular metabolic process, in HeLa Cells (PMID 37031912)
- Dinitrochlorobenzene results in decreased cellular metabolic process, in A549 Cells (PMID 37031912)
- Dinitrochlorobenzene results in decreased cellular metabolic process, in Hepatocytes, Cell Line, Tumor (PMID 37031912)
- Dinitrochlorobenzene results in decreased cellular metabolic process, in Kidney Tubules, Proximal, Cell Line, Transformed (PMID 37031912)
- [Dinitrochlorobenzene results in increased activity of GSTP1 protein mutant form] inhibits the reaction [Dinitrochlorobenzene results in decreased cellular metabolic process], in HeLa Cells (PMID 37031912)
- GSTP1 protein mutant form inhibits the reaction [Dinitrochlorobenzene results in decreased cellular metabolic process], in HeLa Cells (PMID 37031912)
- [GSTP1 protein mutant form results in decreased susceptibility to Dinitrochlorobenzene] inhibits the reaction [Dinitrochlorobenzene results in decreased cellular metabolic process], in HeLa Cells (PMID 37031912)
- Dinitrochlorobenzene results in increased cellular response to xenobiotic stimulus, in Skin, Cells, Cultured (PMID 33301901)
- [Dinitrochlorobenzene results in increased cellular response to xenobiotic stimulus] which results in increased regulation of DNA-templated transcription, in Skin, Cells, Cultured (PMID 33301901)
- [Bucladesine results in increased chlorinated hydrocarbon metabolic process] which results in increased glutathionylation of Dinitrochlorobenzene, in Caco-2 Cells (PMID 26049102)
- Dinitrochlorobenzene results in decreased cytoplasmic sequestering of NF-kappaB, in Keratinocytes, Cells, Cultured (PMID 31226360)
- Dinitrochlorobenzene results in decreased glutathione biosynthetic process, in Keratinocytes, Cell Line, Transformed (PMID 26022718)
- Dinitrochlorobenzene results in decreased glutathione biosynthetic process, in Epidermis (PMID 27492222)
- Dinitrochlorobenzene results in increased hyaluronan catabolic process, in Keratinocytes, Cells, Cultured (PMID 31226360)
- Dinitrochlorobenzene results in increased keratinocyte activation, in Keratinocytes, Cell Line (PMID 26796489)
- Dinitrochlorobenzene results in increased keratinocyte activation, in Keratinocytes, Cells, Cultured (PMID 31226360)
- Dinitrochlorobenzene results in increased membrane lipid catabolic process, in Erythrocyte Membrane (PMID 11449546)
- Dinitrochlorobenzene results in increased negative regulation of cell population proliferation, in HEK293 Cells (PMID 29555536)
- Dinitrochlorobenzene results in increased peptidyl-arginine modification, in Keratinocytes, Cell Line (PMID 32991956)
- Dinitrochlorobenzene results in increased peptidyl-cysteine modification, in Keratinocytes, Cell Line (PMID 32991956)
- Dinitrochlorobenzene results in increased peptidyl-histidine modification, in Keratinocytes, Cell Line (PMID 32991956)
- Dinitrochlorobenzene results in increased peptidyl-lysine modification, in Keratinocytes, Cell Line (PMID 32991956)
- Dinitrochlorobenzene results in increased peptidyl-tyrosine modification, in Keratinocytes, Cell Line (PMID 32991956)
- Bucladesine inhibits the reaction [Dinitrochlorobenzene results in increased positive regulation of cell death], in Caco-2 Cells (PMID 26049102)
- Dinitrochlorobenzene results in increased positive regulation of cell death, in Caco-2 Cells (PMID 26049102)
- Probenecid inhibits the reaction [Bucladesine inhibits the reaction [Dinitrochlorobenzene results in increased positive regulation of cell death]], in Caco-2 Cells (PMID 26049102)
- Probenecid inhibits the reaction [Dinitrochlorobenzene results in increased positive regulation of cell death], in Caco-2 Cells (PMID 26049102)
- Dinitrochlorobenzene affects positive regulation of chemokine production, in Keratinocytes, Cell Line, Transformed (PMID 23454147)
- Plant Extracts inhibits the reaction [Dinitrochlorobenzene affects positive regulation of chemokine production], in Keratinocytes, Cell Line, Transformed (PMID 23454147)
- Dinitrochlorobenzene affects positive regulation of cytokine production involved in inflammatory response, in Keratinocytes, Cell Line, Transformed (PMID 23454147)
- Plant Extracts inhibits the reaction [Dinitrochlorobenzene affects positive regulation of cytokine production involved in inflammatory response], in Keratinocytes, Cell Line, Transformed (PMID 23454147)
- Dinitrochlorobenzene results in increased positive regulation of hyaluronan biosynthetic process, in Keratinocytes, Cells, Cultured (PMID 31226360)
- Dinitrochlorobenzene inhibits the reaction [IL1A protein results in increased positive regulation of NF-kappaB transcription factor activity], in Lung, Cell Line, Tumor (PMID 7476933)
- Dinitrochlorobenzene inhibits the reaction [TNF protein results in increased positive regulation of NF-kappaB transcription factor activity], in Lung, Cell Line, Tumor (PMID 7476933)
- cariporide inhibits the reaction [Dinitrochlorobenzene results in increased positive regulation of p38MAPK cascade], in THP-1 Cells (PMID 29743441)
- Dinitrochlorobenzene results in increased positive regulation of p38MAPK cascade, in THP-1 Cells (PMID 29743441)
- Lactic Acid inhibits the reaction [Dinitrochlorobenzene results in increased positive regulation of p38MAPK cascade], in THP-1 Cells (PMID 29743441)
- Dinitrochlorobenzene results in increased positive regulation of transcription from RNA polymerase II promoter in response to oxidative stress, in Keratinocytes, Cell Line (PMID 26796489, 32335162)
- Dinitrochlorobenzene results in increased reactive oxygen species biosynthetic process, in THP-1 Cells (PMID 30842373)
- Dinitrochlorobenzene affects reactive oxygen species metabolic process, in A549 Cells, Intracellular Space (PMID 37031912)
- Dinitrochlorobenzene affects reactive oxygen species metabolic process, in Hepatocytes, Cell Line, Tumor, Intracellular Space (PMID 37031912)
- Dinitrochlorobenzene affects reactive oxygen species metabolic process, in Kidney Tubules, Proximal, Cell Line, Transformed, Intracellular Space (PMID 37031912)
- [Dinitrochlorobenzene affects reactive oxygen species metabolic process] which results in increased abundance of Reactive Oxygen Species, in A549 Cells, Intracellular Space (PMID 37031912)
- [Dinitrochlorobenzene affects reactive oxygen species metabolic process] which results in increased abundance of Reactive Oxygen Species, in Hepatocytes, Cell Line, Tumor, Intracellular Space (PMID 37031912)
- [Dinitrochlorobenzene affects reactive oxygen species metabolic process] which results in increased abundance of Reactive Oxygen Species, in Kidney Tubules, Proximal, Cell Line, Transformed, Intracellular Space (PMID 37031912)
- Dinitrochlorobenzene results in increased reactive oxygen species metabolic process, in Monocytes, Cell Line, Tumor (PMID 24136171)
